mitochondrial tRNA U34 taurinomethyluridine modifications (Dmel)
GO-CAM causal activity model. Organism: Drosophila melanogaster.

Activities in causal order:
1. CCA tRNA nucleotidyltransferase activity, enabled by CG2100 [GO_REF:0000024]
   input: tRNA [GO_REF:0000024]
   occurs in: mitochondrial matrix [GO_REF:0000024]
   part of: mitochondrial tRNA 3'-end processing [GO_REF:0000024]
   is constitutively upstream of step 9 (GTPBP3-MTO1 complex tRNA 5-taurinomethyluridine synthase activity); step 7 (GTPBP3-MTO1 complex tRNA 5-taurinomethyluridine synthase activity) [GO_REF:0000024]; step 5 (GTPBP3-MTO1 complex tRNA 5-taurinomethyluridine synthase activity); step 2 (GTPBP3-MTO1 complex tRNA 5-taurinomethyluridine synthase activity)
2. tRNA 5-taurinomethyluridine synthase activity, enabled by GTPBP3-MTO1 complex (made of CG18528, CG4610)
   input: mt:tRNA:Gln-TTG
   occurs in: mitochondrial matrix
   part of: mitochondrial tRNA wobble uridine modification
   provides input for step 3 (CG3021 tRNA-5-taurinomethyluridine 2-sulfurtransferase activity)
3. tRNA-5-taurinomethyluridine 2-sulfurtransferase activity, enabled by CG3021 [GO_REF:0000024]
   input: mt:tRNA:Gln-TTG
   occurs in: mitochondrial matrix
   part of: tRNA wobble position uridine thiolation [GO_REF:0000033]
   is constitutively upstream of step 4 (GluRS-m glutamate-tRNA ligase activity)
4. glutamate-tRNA ligase activity, enabled by GluRS-m [GO_REF:0000033]
   input: mt:tRNA:Gln-TTG
   occurs in: mitochondrial matrix
   part of: glutaminyl-tRNAGln biosynthesis via transamidation
   provides input for step 13 (GatA glutaminyl-tRNA synthase (glutamine-hydrolyzing) activity) [GO_REF:0000033]
5. tRNA 5-taurinomethyluridine synthase activity, enabled by GTPBP3-MTO1 complex (made of CG18528, CG4610)
   input: mt:tRNA:Leu-TAA
   occurs in: mitochondrial matrix
   part of: mitochondrial tRNA wobble uridine modification
   is constitutively upstream of step 6 (LeuRS-m leucine-tRNA ligase activity)
6. leucine-tRNA ligase activity, enabled by LeuRS-m [GO_REF:0000033]
   mt:tRNA:Leu-TAA + L-leucine zwitterion (located in mitochondrial matrix) => Leu-tRNA(Leu)
   occurs in: mitochondrial matrix
   part of: tRNA aminoacylation for protein translation [GO_REF:0000033]
7. tRNA 5-taurinomethyluridine synthase activity, enabled by GTPBP3-MTO1 complex (made of CG18528, CG4610)
   input: mt:tRNA:Trp-TCA
   occurs in: mitochondrial matrix
   part of: mitochondrial tRNA wobble uridine modification
   is constitutively upstream of step 8 (TrpRS-m tryptophan-tRNA ligase activity)
8. tryptophan-tRNA ligase activity, enabled by TrpRS-m [GO_REF:0000033]
   mt:tRNA:Trp-TCA + L-tryptophan zwitterion (located in mitochondrial matrix) => Trp-tRNA(Trp)
   occurs in: mitochondrial matrix [GO_REF:0000033]
   part of: amino acid activation [GO_REF:0000033]
9. tRNA 5-taurinomethyluridine synthase activity, enabled by GTPBP3-MTO1 complex (made of CG18528, CG4610)
   input: mt:tRNA:Glu-TTC
   occurs in: mitochondrial matrix
   part of: mitochondrial tRNA wobble uridine modification
   provides input for step 10 (CG3021 tRNA-5-taurinomethyluridine 2-sulfurtransferase activity)
10. tRNA-5-taurinomethyluridine 2-sulfurtransferase activity, enabled by CG3021 [GO_REF:0000024]
   input: mt:tRNA:Glu-TTC
   occurs in: mitochondrial matrix
   part of: mitochondrial tRNA wobble uridine modification
   is constitutively upstream of step 11 (GluRS-m glutamate-tRNA ligase activity) [GO_REF:0000024]
11. glutamate-tRNA ligase activity, enabled by GluRS-m [GO_REF:0000033]
   mt:tRNA:Glu-TTC + L-glutamate(1-) (located in mitochondrial matrix) => Glu-tRNA(Glu)
   occurs in: mitochondrial matrix
   part of: tRNA aminoacylation for protein translation [GO_REF:0000033]
12. activity of GatC (part of glutamyl-tRNA(Gln) amidotransferase complex) [GO_REF:0000015]
   occurs in: mitochondrial matrix [GO_REF:0000111]
   part of: glutaminyl-tRNAGln biosynthesis via transamidation [PMID 26761199]
   is constitutively upstream of step 13 (GatA glutaminyl-tRNA synthase (glutamine-hydrolyzing) activity) [PMID 26761199]
13. glutaminyl-tRNA synthase (glutamine-hydrolyzing) activity, enabled by GatA (part of glutamyl-tRNA(Gln) amidotransferase complex) [PMID 26761199]
   L-glutamine zwitterion (located in mitochondrial matrix) => 3'-(L-glutaminyl)adenylyl zwitterionic group [PMID 26761199]
   occurs in: mitochondrial matrix [PMID 26761199]
   part of: glutaminyl-tRNAGln biosynthesis via transamidation [PMID 26761199]
Other statements:
- GatB

Gene products: CG18528, CG2100, CG3021, CG4610, GatA, GatB, GatC, GluRS-m, LeuRS-m, TrpRS-m, mt:tRNA:Gln-TTG, mt:tRNA:Glu-TTC, mt:tRNA:Leu-TAA, mt:tRNA:Trp-TCA